Type: microRNA
Organism: Homo sapiens

Targets:
- [this microRNA] represses the expression of LRP6 by post transcriptional regulation. PMID 26063413

Regulator: hsa-miR-513c-5p
Identifier: URS00002A7CF3_9606